Compound: Punicic acid
KEGG compound C08364
Also called: cis-9,trans-11,cis-13-Octadecatrienoic acid; Trichosanic acid; (9Z,11E,13Z)-Octadeca-9,11,13-trienoic acid

Properties:
Formula: C18H30O2
Exact mass: 278.2246
Mol weight: 278.43

Classification:
Lipids > FA  Fatty acyls > FA01 Fatty Acids and Conjugates > FA0103 Unsaturated fatty acids > Polyunsaturated fatty acids
Phytochemical compounds > Fatty acids related compounds > Fatty acids > Unsaturated fatty acids

Cross-references:
CAS: 544-72-9
PubChem: 10560
ChEBI: 8638
LIPIDMAPS: LMFA01030146
KNApSAcK: C00001236
J-GLOBAL: J13.207A
